Text mining of the figure suggests these Homo sapiens genes: PCNA

Caption: Models for lesion bypass. (A) When a replication fork stalls at a lesion, PCNA becomes monoubiquitinated by Rad6p/Rad18p at K164. This is the initial step in both lesion bypass pathways, translesion synthesis (TLS) and template-switching. For both pathways models have been proposed for bypass occurring at the replication fork (co-replication) or after synthesis has reprimed downstream of the lesion (post-replication). Here, bypass is depicted on the leading strand. (B, C) Template switching is instigated by polyubiquitination of K164, by Mms2p/Ubc13p/Rad5p. This pathway involves switching to the undamaged sister strand as a template for synthesis. This pathway may occur at the fork – one mechanism would be fork reversal as depicted here – or template switching may occur after the replication fork has moved on. (D, E) Rev1p binds monoubiquitinated Pol30p/PCNA (Ub-PCNA) facilitated by interactions through its BRCT, PAD, and UBM domains. A TLS pol such as pol η is recruited through interactions with Rev1 and Ub-PCNA. After recruitment, pol η (or another TLS pol) can insert a nucleotide opposite the lesion. Next pol ζ is recruited to Ub-PCNA by its interaction with Rev1p, and continues extension past the site of the lesion. In a co-replication model pol ζ would hand synthesis off to a replication polymerase. In the post-replication or ‘gap filling’ model, pol ζ may fill in a gap either on its own or might hand off to replication polymerases to finish synthesis in the gap.
Paper: DNA polymerase ζ in DNA replication and repair. Sara K Martin, et al. Nucleic Acids Res. 2019 Sep 19;47(16):8348-8361. PMC6895278, F3
Pathway figure: Models for lesion bypass
